EC 3.1.26.5: ribonuclease P (BRENDA) (part 5 of 16)
Reaction: endonucleolytic cleavage of RNA, removing 5'-extranucleotides from tRNA precursor

Substrates and products (continued):
- pre-tRNA precursor + H2O -> tRNA + 5'-oligoribonucleotide (substrates consisting of a short 5' ss region followed by a stem-loop structure and ending in CCA, can be cleaved by M1 RNA or the holoenzyme complex. As few as two nucleotides are required in the 5' ss region and six base pairs are needed in the stem region of the substrate); Escherichia coli [Altman 1989b]
- pre-tRNA precursor + H2O -> tRNA + 5'-oligoribonucleotide (tRNAHis wild-type precursor is processed to afford a single tRNA product containing 8 base pairs in the acceptor stem. A mutant tRNAHis precursor containing a G27A alteration is processed at A27 under conditions consistent with formation of an A27-C100 base pair in the acceptor stem, but at G28 under conditions that disfavor base pair formation); Escherichia coli [Carter 1990]
- pre-tRNA precursor + H2O -> tRNA + 5'-oligoribonucleotide (the conserved sequences CCA and GUUCG, as well as the substrate bond, occur on the same face of the coaxial helix that constitutes the minimum substrate for the enzyme); Bacillus subtilis [Pace 1990]
- pre-tRNA precursor + H2O -> tRNA + 5'-oligoribonucleotide (the enzyme cleaves only a single phosphodiester bond of the 129 nucleotide tyrosine tRNA precursor molecule. This cleavage removes all extra nucleotides present at the 5'-terminus of the precursor as a 41 nucleotide fragment, exposing the 5'-end of the mature tRNA); Escherichia coli, Escherichia coli MRE 600 [Robertson 1972]
- pre-tRNA precursor + H2O -> tRNA + 5'-oligoribonucleotide (the enzyme cleaves precursor RNA terminating in either CCA or UAA to generate the 5'-termini characteristic of both mature RNA species: Kinetically favors precursor RNA ending CCA over that ending UAA); Escherichia coli, Escherichia coli MRE 600 [Schmidt 1976]
- pre-tRNA precursor + H2O -> tRNA + 5'-oligoribonucleotide (truncated tRNA precursor molecule that contains only aminoacyl and T stems of the tRNA moiety and the T loop with the 5' extra sequence covalently linked to nucleotide 1 of the usual mauture tRNA sequence); Escherichia coli, Haloferax volcanii [Lawrence 1987]
- pre-tRNA precursor + H2O -> tRNA + 5'-oligoribonucleotide (wild-type E. coli SuIIItRNATyr precursor); Escherichia coli [Baer 1988]
- pre-tRNA precursor + H2O => tRNA + 5'-oligoribonucleotide (pre-tRNATyr); Escherichia coli [Altman 1989a]
- pre-tRNA supS1 tRNASer + H2O -> ?; Dictyostelium discoideum [Stathopoulos 1995]
- pre-tRNA(Tyr) + H2O -> mature tRNA(Tyr) + 5'-terminal oligonucleotide; Pyrococcus horikoshii [Kouzuma 2003, Gao 2017]
- pre-tRNA-Ala + H2O -> mature tRNA-Ala + 5'-terminal oligonucleotide (the RNA component alone shows activity on pre-tRNAala substrate at high magnesium concentrations (50 mM). The RNA and protein components associate together to manifest catalytic activity at low magnesium concentrations (20 mM). The histidine 67 in the RNR motif of RNase P protein component is important for the catalytic activity and stability of the enzyme); Mycobacterium tuberculosis, Mycobacterium tuberculosis H37Rv [Singh 2016]
- pre-tRNA-Asp + H2O -> mature tRNA-Asp + 5'-oligonucleotide (pre-tRNA-Asp from Bacillus subtilis); Arabidopsis thaliana [Howard 2015]
- pre-tRNA-Cys + H2O -> mature tRNA-Cys + 5'-oligonucleotide (pre-tRNA-Cys from Arabidopsis thaliana); Arabidopsis thaliana [Howard 2015]
- pre-tRNA-Gly + H2O -> tRNA-Gly + 5'-oligoribonucleotide; Escherichia coli, Methanothermobacter thermautotrophicus, Methanothermobacter thermautotrophicus Marburg / DSM 2133 [Cuzic 2008, Li 2009]
- pre-tRNA-Gly + H2O -> tRNA-Gly + 5'-oligoribonucleotide (Escherichia coli pre-tRNA-Gly); Arabidopsis thaliana [Goessringer 2017]
- pre-tRNA-Gly precursor + H2O -> tRNA-Gly + 5'-oligoribonucleotide (analysis of the kinetics and cleavage-site selection by PRORP3 using precursor tRNAs (pre-tRNAs) with individual modifications at the canonical cleavage site, with either Rp- or Sp-phosphorothioate, or 2'-deoxy, 2'-fluoro, 2'-amino, or 2'-O-methyl substitutions. A small but robust rescue effect of Sp-phosphorothioate-modified pre-tRNA is observed in the presence of thiophilic Cd2+ ions,-consistent with metal-ion coordination to the (pro-)Sp-oxygen during catalysis. Sp-phosphorothioate, 2'-deoxy, 2'-amino, and 2'-O-methyl modification redirected the cleavage mainly to the next unmodified phosphodiester in the 5'-direction. The 2'-OH substituent at nucleotide -1 is involved in an H-bonding acceptor function. In contrast to bacterial RNase P, AtPRORP3 is able to utilize the canonical and upstream cleavage site with similar efficiency (corresponding to reduced cleavage fidelity), and the two cleavage pathways appear less interdependent than in the bacterial RNAbased system); Arabidopsis thaliana [Walczyk 2016a]
- pre-tRNA-His + H2O -> tRNA-His + 5'-oligoribonucleotide; Arabidopsis thaliana [Goessringer 2017]
- pre-tRNA-His + H2O -> tRNA-His + 5'-oligoribonucleotide (AtPRORP1 cleaves to more than 50% at the (for this tRNA) aberrant -1/+1 site to generate non-functional tRNAHis and tRNASec moieties); Arabidopsis thaliana [Goessringer 2017]
- pre-tRNA-Met + H2O -> tRNA-Met + 5'-oligoribonucleotide; Escherichia coli [Randau 2008]
- pre-tRNA-Sec + H2O -> tRNA-Sec + 5'-oligoribonucleotide; Arabidopsis thaliana [Goessringer 2017]
- pre-tRNA-Sec + H2O -> tRNA-Sec + 5'-oligoribonucleotide (AtPRORP1 cleaves to more than 50% at the (for this tRNA) aberrant -1/+1 site to generate non-functional tRNAHis and tRNASec moieties); Arabidopsis thaliana [Goessringer 2017]
- pre-tRNA-Tyr + H2O -> tRNA-Tyr + 5'-oligoribonucleotide; Saccharomyces cerevisiae, Saccharomyces cerevisiae SCWY10, Pyrococcus horikoshii [Hsieh 2009a, Gao 2017]
- pre-tRNA-Val + H2O -> tRNA-Val + 5'-oligoribonucleotide; Escherichia coli [Fujimoto 2008]
- pre-tRNA3Pro + H2O -> mature tRNA3Pro + 5'-oligoribonucleotide; Escherichia coli [Tanaka 2004]
- pre-tRNAAla + H2O -> mature tRNAAla + 5'-oligonucleotide (cleavage of 5'-terminal oligonucleotide of fly substrate, hyperprocessing; product: generates 5'-phosphate,3'-hydroxyl-product); Escherichia coli [Ando 2002]
- pre-tRNAAsp + H2O -> ? (5' fluorescein-labeled Bacillus subtilis pre-tRNAAsp (Fl-pre-tRNA) possessing a 5-nucleotide leader); Bacillus subtilis [Hsieh 2010]
- pre-tRNAAsp + H2O -> ? (pre-tRNA binds to RNase P using a two-step mechanism. Conformational change in the RNase P-pre-tRNA complex is coupled to the interactions between the 5' leader and P protein and aligns essential functional groups at the cleavage active site to enhance efficient cleavage of pre-tRNA); Bacillus subtilis [Hsieh 2009b]
- pre-tRNAAsp + H2O -> mature tRNAAsp + 5'-oligonucleotide; Aspergillus nidulans, Methanocaldococcus jannaschii [Lee 1996, Andrews 1999]
- pre-tRNAAsp + H2O -> tRNAAsp + 5'-oligoribonucleotide; Escherichia coli, Pyrococcus furiosus [Altman 1989a, Stark 1978, Xu 2009]
- pre-tRNAAsp + H2O -> tRNAAsp + 5'-oligoribonucleotide (5' leader segment directly interacts with P protein. The P protein binds to the 5' leader between the fourth and seventh nucleotides upstream of the cleavage site, extending the leader and decreasing its structural dynamics); Bacillus subtilis [Rueda 2005]
- pre-tRNAAsp + H2O -> tRNAAsp + 5'-oligoribonucleotide (pre-tRNA binding affinities for RNase P are enhanced by sequence-specific contacts between the fourth pre-tRNA nucleotide on the 5' side of the cleavage site (N(-4)) and the RNase P protein (P protein) subunit. RNase P has a higher affinity for pre-tRNA with adenosine at N(-4), and this binding preference is amplified at physiological divalent ion concentrations. Binds A(-4) pre-tRNA 20fold more tightly than the G(-4) substrate, and binds the C(-4) and U(-4) substrates with intermediate affinity. F20 and Y34 contribute to selectivity at N(-4). The hydroxyl group of Y34 enhances selectivity, likely by forming a hydrogen bond with the N(-4) nucleotide); Bacillus subtilis [Koutmou 2010a]
- pre-tRNAAsp + H2O -> tRNAAsp + 5'-oligoribonucleotide (pre-tRNA binding affinities for RNase P are enhanced by sequence-specific contacts between the fourth pre-tRNA nucleotide on the 5' side of the cleavage site (N(-4)) and the RNase P protein (P protein) subunit. Sequence preference of RNase P shows a weak preference for adenosine and cytosine at N(-4). Higher binding affinity for A(-4) and C(-4) pre-tRNAs relative to that for G(-4) and U(-4), with an overall preference of 5fold. L34 contributes to selectivity); Escherichia coli [Koutmou 2010a]
- pre-tRNAHis + H2O -> mature tRNAHis + 5'-oligonucleotide (cleavage of 5'-terminal oligonucleotide of fly substrate, hyperprocessing; product: generates 5'-phosphate,3'-hydroxyl-product); Escherichia coli [Ando 2002]
- pre-tRNALeu + H2O -> tRNALeu + 5' leader of tRNA; Ostreococcus tauri, Ostreococcus tauri RCC745 [Lai 2011]
- pre-tRNAMet_ini + H2O -> mature tRNAMet_ini + 5'-oligonucleotide (cleavage of 5'-terminal oligonucleotide of fly initiator methionine tRNA, hyperprocessing; product: generates 5'-phosphate,3'-hydroxyl-product); Escherichia coli [Ando 2002]
- pre-tRNAPhe + H2O -> ?; Thermotoga maritima [Reiter 2012]
- pre-tRNAPhe + H2O -> tRNAPhe + 5'-oligoribonucleotide; Pyrobaculum aerophilum [Lai 2010b]
- pre-tRNATyr + H2O -> mature tRNATyr + 5'-oligonucleotide; Prochlorothrix hollandica [Fingerhut 1998]
- pre-tRNATyr + H2O -> mature tRNATyr + 5'-oligonucleotide (cleavage of 5'-terminal oligonucleotide of human substrate, hyperprocessing; product: generates 5'-phosphate,3'-hydroxyl-product); Escherichia coli [Ando 2002]
- pre-tRNATyr + H2O -> mature tRNATyr + 5'-oligoribonucleotide (cleaves efficiently at a single phosphodieste bond between positions U59 and C60); Escherichia coli [Honda 2010]
- pre-tRNATyr + H2O -> mature tRNATyr + 5'-oligoribonucleotide (is completely processed. Cleaves efficiently at a single phosphodieste bond between positions U59 and C60); Pyrococcus horikoshii [Honda 2010]
- pre-tRNATyr + H2O -> mature tRNATyr + 5'-oligoribonucleotide (substrate from Pyrococcus horikoshii OT3, cleavage of 5'-terminal oligonucleotide; product: generates 5'-phosphate,3'-hydroxyl-product); Pyrococcus horikoshii, Pyrococcus horikoshii OT-3 [Takagi 2004]
- pre-tRNATyr + H2O -> mature tRNATyr + 5'-oligoribonucleotide (two chimeric RNAs, in which the functional C- and S-domains of Escherichia coli RNase P RNA and Pyrococcus horiskoshii RNA are mutally exchanged with respect to cleavage of Pyrococcus horiskoshii pre-tRNATyr in the presence of Escherichia coli C5 protein or Pop5, Rpp21, Rpp29 and Rpp30 of Pyrococcus horiskoshii. Pop 5 and Rpp 30 function equivalently to the C5 protein, being involved in activation of the C-domain, while Rpp21 and Rpp29 are implicated in the stabilization of the RNA S-domain); Escherichia coli [Kosaka 2010]
- pre-tRNATyr + H2O -> mature tRNATyr + 5'-oligoribonucleotide (two chimeric RNAs, in which the functional C- and S-domains of Escherichia coli RNase P RNA and Pyrococcus horiskoshii RNA are mutally exchanged with respect to cleavage of Pyrococcus horiskoshii pre-tRNATyr in the presence of Escherichia coli C5 protein or Pop5, Rpp21, Rpp29 and Rpp30 of Pyrococcus horiskoshii. Pop 5 and Rpp 30 function equivalently to the C5 protein, being involved in activation of the C-domain, while Rpp21 and Rpp29 are implicated in the stabilization of the RNA S-domain. RNA S-domain is more drastically unfolded by Rpp21 and Rpp29 than the RNA C-domain by Pop5 and Rpp30); Pyrococcus horikoshii OT3 [Kosaka 2010]
- pre-tRNATyr + H2O -> tRNATyr + 5' leader of tRNA; Saccharomyces cerevisiae [Marvin 2011a]
- pre-tRNATyr + H2O -> tRNATyr + 5' leader of tRNA (activity assay using in vitro reconstituted particles); Pyrococcus horikoshii, Pyrococcus horikoshii OT-3 [Hara 2011]
- pre-tRNATyr + H2O -> tRNATyr + 5'-oligoribonucleotide; Methanococcus maripaludis [Cho 2010]
- pre-tRNATyr + H2O -> tRNATyr + 5'-oligoribonucleotide (pre-tRNATyr from Escherichia coli); Methanothermobacter thermautotrophicus, Pyrococcus furiosus, Methanocaldococcus jannaschii [Chen 2010, Lai 2014]
- pre-tRNATyr precursor + H2O -> mature tRNATyr + 5'-terminal oligonucleotide; Saccharomyces cerevisiae [Xiao 2005]
- precursor tRNA + H2O -> ? (RNase P holoenzyme (M1 RNA and C5 protein) primarily recognizes the acceptor stem and possibly the T-stem loop regions in precursor tRNAs. Both M1 RNA and C5 are essential for RNase P activity. Interaction between the 3' RCCA sequence and RNase P is essential for cleavage of tRNA precursors. Does not cleave the internal ribosome entry site region in hepatitis C virus RNA. Linkage of the catalytic M1 RNA and the external guide sequence, making an M1 guide sequence (GS) construct, which ensures close contact of the catalytic M1 RNA with the target cleavage site when the guide sequence is hybridized to its target RNA); Escherichia coli [Lundblad 2010]
- precursor tRNA + H2O -> ? (cleavage of precursor tRNAs with an LNA (extra methylene), 2'-OCH3, 2'-H or 2'-F modification at the canonical (c0) site by type A RNase P RNA. Extent of cleavage for the LNA (T-1) and 2'-OCH3 (T-1) substrates is extremely low. LNA and 2'-OCH3 suppress processing at the major aberrant m-1 site. Instead, the m+1 (nt +1/+2) site is utilized); Escherichia coli [Cuzic-Feltens 2009]
- precursor tRNA + H2O -> ? (cleavage of precursor tRNAs with an LNA (extra methylene), 2'-OCH3, 2'-H or 2'-F modification at the canonical (c0) site by type B RNase P RNA. Extent of cleavage for the LNA (T-1) and 2'-OCH3 (T-1) substrates is extremely low. Weak cleavage of the 2'-OCH3 substrate at the c0 site. Stronger defect caused by 2'-H at nt -1 as compared to the Escherichia coli holoenzyme); Bacillus subtilis [Cuzic-Feltens 2009]
- precursor tRNA Gly + H2O -> mature tRNA Gly + 5'-GGAUUUUCCCUUUC (product: 5' flank with homogeneous 3' end, CCAGUC-3'); Aquifex aeolicus [Goessringer 2012]
- precursors to 4.5S RNA + H2O -> ?; Escherichia coli [Braennvall 2007]
- ssRNA oligonucleotide + H2O -> 5'-phospho-3'-hydroxy-ribonucleotides (holoenzyme, specificity with different ssRNA substrates, determination of cleavage sites, overview); Bacillus subtilis, Escherichia coli [Hansen 2001]
- SupS1 precursor + H2O -> ?; Homo sapiens [Vourekas 2009]
- syntaxin18 mRNA + H2O -> ?; Homo sapiens [Bassett 2008]
- tmRNA + H2O -> ?; Escherichia coli [Braennvall 2007]
- tRNA + H2O -> ?; Saccharolobus solfataricus [Darr 1990]
- tRNA precursor + H2O -> mature tRNA + 5'-oligonucleotide; Schizosaccharomyces pombe [Drainas 1989]
- tRNA precursor + H2O -> mature tRNA + 5'-oligonucleotide (cleavage of 5'-terminal oligonucleotide, cleavage site; product: generates 5'-phosphate,3'-hydroxyl-product); Bacillus subtilis, Escherichia coli [Harris 2003]
- tRNA precursor + H2O -> mature tRNA + 5'-oligonucleotide (cleavage of 5'-terminal oligonucleotide, reconstituted mini-enzyme and wild-type enzyme, both cleave at positions G28-G29; product: generates 5'-phosphate,3'-hydroxyl-product, reconstituted mini-enzyme and wild-type enzyme); Homo sapiens [Mann 2003]
- tRNA precursor + H2O -> mature tRNA + 5'-oligonucleotide (cleavage of 5'-terminal oligonucleotide, the 5'leader of the pre-tRNA substrate is recognized by the active site of the enzyme via interaction of N(-1) substrate nucleotide with A248 of the ribozyme, preference for U at position N(-1); product: generates 5'-phosphate,3'-hydroxyl-product); Escherichia coli [Zahler 2003]
- tRNA precursor + H2O -> mature tRNA + 5'-oligonucleotide (cleavage of 5'-terminal oligonucleotide; product: generates 5'-phosphate,3'-hydroxyl-product); Cyanophora paradoxa, Bacillus subtilis, Escherichia coli, Homo sapiens, Saccharomyces cerevisiae, Methanothermobacter thermautotrophicus, Spinacia oleracea, Nicotiana tabacum, Mus musculus, Aspergillus nidulans, Trypanosoma sp., Leishmania sp., Trypanosoma brucei [Xiao 2002, Christian 2002a, Gopalan 2002, Salavati 2001, Krasilnikov 2003, Jarrous 2002, Guerrier-Takada 2002]
- tRNA precursor + H2O -> mature tRNA + 5'-oligonucleotide (site-specific cleavage of 5'-terminal oligonucleotide from pre-tRNA, 3 potential RNA binding motifs; product: generates 5'-phosphate,3'-hydroxyl-product); Staphylococcus aureus, Bacillus subtilis [Christian 2002b]
- tRNAAsp precursor + H2O => mature tRNAAsp + 5'-terminal oligonucleotide (sequence, potential catalytic transition state structure including 3 required divalent metal ions; product: 5'-terminal oligonucleotide with 3'-hydroxyl and 5'-phosphoryl); Escherichia coli [Kurz 2000]
- tRNAAsp precursor + H2O => mature tRNAAsp + 5'-terminal oligonucleotide (sequence; product: 5'-terminal oligonucleotide with 3'-hydroxyl and 5'-phosphoryl); Staphylococcus aureus, Bacillus subtilis [Kurz 2000]
- tRNALeu5 + H2O -> ? (RNase P, the endonuclease responsible for generating mature 5' termini, also plays a role in the 3'-end processing of leuX. It removes the terminator from ca. 10% of primary transcripts by cleaving 4-7 nt downstream of the CCA determinant, generating substrates for RNase II, which removes an additional 3-4 nt); Escherichia coli, Escherichia coli MG1693 [Mohanty 2010]
- tRNAPhe (A+1) precursor + H2O -> mature tRNAPhe + 5'-terminal oligonucleotide (yeast tRNA substrate from in vitro transcription, structure, cleavage of substrate containing a pro-Rp nonbridging oxygen or, by substitution with phosphothionate, a sulfur at the scissile bond; product: 5'-terminal oligonucleotide with 3'-hydroxyl and 5'-phosphoryl, product and cleavage site determination); Spinacia oleracea [Thomas 2000a]
- tRNAPhe (A+1) precursor + H2O -> mature tRNAPhe + 5'-terminal oligonucleotide (yeast tRNA substrate from in vitro transcription, structure; product: 5'-terminal oligonucleotide with 3'-hydroxyl and 5'-phosphoryl, product and cleavage site determination); Saccharomyces cerevisiae [Thomas 2000b]
- tRNAPhe (G+1) precursor + H2O -> mature tRNAPhe + 5'-terminal oligonucleotide (yeast tRNA substrate from in vitro transcription, structure, cleavage of substrate containing a pro-Rp nonbridging oxygen or, by substitution with phosphothionate, a sulfur at the scissile bond; product: 5'-terminal oligonucleotide with 3'-hydroxyl and 5'-phosphoryl, product and cleavage site determination); Spinacia oleracea [Thomas 2000a]
- tRNAPhe (G+1) precursor + H2O -> mature tRNAPhe + 5'-terminal oligonucleotide (yeast tRNA substrate from in vitro transcription, structure; product: 5'-terminal oligonucleotide with 3'-hydroxyl and 5'-phosphoryl, product and cleavage site determination); Saccharomyces cerevisiae [Thomas 2000b]
- tRNAPhe precursor + H2O -> mature tRNAPhe + 5'-terminal oligonucleotide (maize tRNA substrate, structure; product: cleavage site determination); Spinacia oleracea [Thomas 2000a]
- tRNATyr precursor + H2O -> mature tRNATyr + 5'-oligonucleotide (cleavage of 5'-terminal oligonucleotide, reconstituted mini-enzyme and wild-type enzyme, both cleave at positions G28-G29; product: generates 5'-phosphate,3'-hydroxyl-product, reconstituted mini-enzyme and wild-type enzyme); Homo sapiens [Mann 2003]
- tRNATyr precursor + H2O -> mature tRNATyr + 5'-oligonucleotide (cleavage of 5'-terminal oligonucleotide; product: generates 5'-phosphate,3'-hydroxyl-product); Saccharomyces cerevisiae [Xiao 2002]
- tRNATyr precursor + H2O -> mature tRNATyr + 5'-oligonucleotide (human substrate, cleavage of 5'-terminal oligonucleotide, enzyme recognizes the RNA substrate hairpin structure; product: generates 5'-phosphate,3'-hydroxyl-product); Bacillus subtilis, Escherichia coli [Ando 2003]
- tRNATyr precursor + H2O -> mature tRNATyr + 5'-terminal oligonucleotide; Thermotoga maritima [Paul 2001a]
- tRNATyr precursor + H2O -> mature tRNATyr + 5'-terminal RNA oligonucleotide; Thermotoga maritima, Thermotoga maritima DSM 3109 [Paul 2001b]
- tRNATyrUAG precursor + H2O -> ? (RNase P cleavage of this substrate generates a 5' matured tRNA with a 7 base pair amino acceptor stem); Homo sapiens [Kirsebom 2009]

References:
[Altman 1989a] Altman, S. Ribonuclease P: an enzyme with a catalytic RNA subunit (1989), Adv. Enzymol. Relat. Areas Mol. Biol., 62, 1-36.
[Pace 1990] Pace, N.R.; Smith, D. Ribonuclease P: function and variation (1990), J. Biol. Chem., 265, 3587-3590.
[Altman 1989b] Altman, S.; Baer, M.F.; Bartkiewicz, M.; Gold, H.; Guerrier-Takada, C.; Kirsebom, L.A.; Lumelsky, N.; Peck, K. Catalysis by the RNA subunit of RNase P - a minireview (1989), Gene, 82, 63-64.
[Stark 1978] Stark, B.C.; Kole, R.; Bowman, E.J.; Altman, S. Ribonuclease P: an enzyme with an essential RNA component (1978), Proc. Natl. Acad. Sci. USA, 75, 3717-3721.
[Schmidt 1976] Schmidt, F.J.; Seidman, J.G.; Bock, R.M. Transfer ribonucleic acid biosynthesis. Substrate specificity of ribonuclease P (1976), J. Biol. Chem., 251, 2440-2445.
[Robertson 1972] Robertson, H.D.; Altman, S.; Smith, J.D. Purification and properties of a specific Escherichia coli ribonuclease which cleaves a tyrosine transfer ribonucleic acid precursor (1972), J. Biol. Chem., 247, 5243-5251.
[Carter 1990] Carter, B.J.; Vold, B.S.; Hecht, S.M. Control of the position of RNase P-mediated transfer RNA precursor processing (1990), J. Biol. Chem., 265, 7100-7103.
[Drainas 1989] Drainas, D.; Zimmerly, S.; Willis, I.; Soell, D. Substrate structural requirements of Schizosaccharomyces pombe RNase P (1989), FEBS Lett., 251, 84-88.
[Lawrence 1987] Lawrence, N.; Wesolowski, D.; Gold, H.; Bartkiewicz, M.; Guerrier-Takada, C.; McClain, W.H.; Altman, S. Characteristics of ribonuclease P from various organisms (1987), Cold Spring Harbor Symp. Quant. Biol., 52, 233-238.
[Lee 1996] Lee, Y.C.; Lee, B.J.; Hwang, D.S.; Kang, H.S. Purification and characterization of mitochondrial ribonuclease P from Aspergillus nidulans (1996), Eur. J. Biochem., 235, 289-296.
[Stathopoulos 1995] Stathopoulos, C.; Kalpaxis, D.L.; Drainas, D. Partial purification and characterization of RNase P from Dictyostelium discoideum (1995), Eur. J. Biochem., 228, 976-980.
[Andrews 1999] Andrews, A.J.; Brown, J.W. The partial purification of Methanococcus jannaschii RNase P holoenzyme (1999), Nucleic Acids Symp. Ser., 41, 60-62.
[Baer 1988] Baer, M.F.; Reilly, R.M.; McCorkle, G.M.; Hai, T.Y.; Altman, S.; RajBhandary, U.L. The recognition by RNaseP of precursor tRNAs (1988), J. Biol. Chem., 263, 2344-2351.
[Fingerhut 1998] Fingerhut, C.; Schoen, A. Sequence and functional characterization of RNase P RNA from the chl alb containing cyanobacterium Prochlorothrix hollandica (1998), FEBS Lett., 428, 161-164.
[Xiao 2002] Xiao, S.; Scott, F.; Fierke, C.A.; Engelke, D.R. Eukaryotic ribonuclease P: a plurality of ribonucleoprotein enzymes (2002), Annu. Rev. Biochem., 71, 165-189.
[Takagi 2004] Takagi, H.; Watanabe, M.; Kakuta, Y.; Kamachi, R.; Numata, T.; Tanaka, I.; Kimura, M. Crystal structure of the ribonuclease P protein Ph1877p from hyperthermophilic archaeon Pyrococcus horikoshii OT3 (2004), Biochem. Biophys. Res. Commun., 319, 787-794.
[Ando 2002] Ando, T.; Tanaka, T.; Hori, Y.; Kikuchi, Y. Kinetics of hyperprocessing reaction of human tyrosine tRNA by ribonuclease P ribozyme from Escherichia coli (2002), Biosci. Biotechnol. Biochem., 66, 1967-1971.
[Ando 2003] Ando, T.; Tanaka, T.; Kikuchi, Y. Comparative analyses of hairpin substrate recognition by Escherichia coli and Bacillus subtilis ribonuclease P ribozymes (2003), Biosci. Biotechnol. Biochem., 67, 1825-1827.
[Kurz 2000] Kurz, J.C.; Fierke, C.A. Ribonuclease P: a ribonucleoprotein enzyme (2000), Curr. Opin. Chem. Biol., 4, 553-558.
[Harris 2003] Harris, M.E.; Christian, E.L. Recent insights into the structure and function of the ribonucleoprotein enzyme ribonuclease P (2003), Curr. Opin. Struct. Biol., 13, 325-333.
[Christian 2002a] Christian, E.L.; Kaye, N.M.; Harris, M.E. Evidence for a polynuclear metal ion binding site in the catalytic domain of ribonuclease P RNA (2002), EMBO J., 21, 2253-2262.
[Gopalan 2002] Gopalan, V.; Vioque, A.; Altman, S. RNase P: variations and uses (2002), J. Biol. Chem., 277, 6759-6762.
[Christian 2002b] Christian, E.L.; Zahler, N.H.; Kaye, N.M.; Harris, M.E. Analysis of substrate recognition by the ribonucleoprotein endonuclease RNase P (2002), Methods, 28, 307-322.
[Salavati 2001] Salavati, R.; Panigrahi, A.K.; Stuart, K.D. Mitochondrial ribonuclease P activity of Trypanosoma brucei (2001), Mol. Biochem. Parasitol., 115, 109-117.
[Mann 2003] Mann, H.; Ben-asouli, Y.; Schein, A.; Moussa, S.; Jarrous, N. Eukaryotic RNase P: role of RNA and protein subunits of a primordial catalytic ribonucleoprotein in RNA-based catalysis (2003), Mol. Cell, 12, 925-935.
[Hansen 2001] Hansen, A.; Pfeiffer, T.; Zuleeg, T.; Limmer, S.; Ciesiolka, J.; Feltens, R.; Hartmann, R.K. Exploring the minimal substrate requirements for trans-cleavage by RNase P holoenzymes from Escherichia coli and Bacillus subtilis (2001), Mol. Microbiol., 41, 131-143.
[Krasilnikov 2003] Krasilnikov, A.S.; Yang, X.; Pan, T.; Mondragon, A. Crystal structure of the specificity domain of ribonuclease P (2003), Nature, 421, 760-764.
[Paul 2001a] Paul, R.; Lazarev, D.; Altman, S. Characterization of RNase P from Thermotoga maritima (2001), Nucleic Acids Res., 29, 880-885.
[Thomas 2000a] Thomas, B.C.; Li, X.; Gegenheimer, P. Chloroplast ribonuclease P does not utilize the ribozyme-type pre-tRNA cleavage mechanism (2000), RNA, 6, 545-553.
[Thomas 2000b] Thomas, B.C.; Chamberlain, J.; Engelke, D.R.; Gegenheimer, P. Evidence for an RNA-based catalytic mechanism in eukaryotic nuclear ribonuclease P (2000), RNA, 6, 554-562.
[Jarrous 2002] Jarrous, N. Human ribonuclease P: subunits, function, and intranuclear localization (2002), RNA, 8, 1-7.
[Guerrier-Takada 2002] Guerrier-Takada, C.; Eder, P.S.; Gopalan, V.; Altman, S. Purification and characterization of Rpp25, an RNA-binding protein subunit of human ribonuclease P (2002), RNA, 8, 290-295.
[Zahler 2003] Zahler, N.H.; Christian, E.L.; Harris, M.E. Recognition of the 5' leader of pre-tRNA substrates by the active site of ribonuclease P (2003), RNA, 9, 734-745.
[Rueda 2005] Rueda, D.; Hsieh, J.; Day-Storms, J.J.; Fierke, C.A.; Walter, N.G. The 5' leader of precursor tRNAAsp bound to the Bacillus subtilis RNase P holoenzyme has an extended conformation (2005), Biochemistry, 44, 16130-16139.
[Tanaka 2004] Tanaka, T.; Ando, T.; Haga, S.; Kikuchi, Y. Examining the bases of the J3/4 domain of Escherichia coli ribonuclease P (2004), Biosci. Biotechnol. Biochem., 68, 1388-1392.
[Xiao 2005] Xiao, S.; Day-Storms, J.J.; Srisawat, C.; Fierke, C.A.; Engelke, D.R. Characterization of conserved sequence elements in eukaryotic RNase P RNA reveals roles in holoenzyme assembly and tRNA processing (2005), RNA, 11, 885-896.
[Darr 1990] Darr, S.C.; Pace, B.; Pace, N.R. Characterization of ribonuclease P from the archaebacterium Sulfolobus solfataricus. (1990), J. Biol. Chem., 265, 12927-12932.
[Braennvall 2007] Braennvall, M.; Kikovska, E.; Wu, S.; Kirsebom, L.A. Evidence for induced fit in bacterial RNase P RNA-mediated cleavage (2007), J. Mol. Biol., 372, 1149-1164.
[Bassett 2008] Bassett, T.; Harpur, B.; Poon, H.Y.; Kuo, K.H.; Lee, C.H. Effective stimulation of growth in MCF-7 human breast cancer cells by inhibition of syntaxin18 by external guide sequence and ribonuclease P (2008), Cancer Lett., 272, 167-175.
[Vourekas 2009] Vourekas, A.; Vryzaki, E.; Toumpeki, C.; Stamatopoulou, V.; Monastirli, A.; Tsambaos, D.; Drainas, D. Partial purification and characterization of RNase P from human peripheral lymphocytes (2009), Exp. Dermatol., 18, 130-133.
[Kirsebom 2009] Kirsebom, L.A.; Trobro, S. RNase P RNA-mediated cleavage (2009), IUBMB Life, 61, 189-200.
[Cuzic 2008] Cuzic, S.; Heidemann, K.A.; Woehnert, J.; Hartmann, R.K. Escherichia coli RNase P RNA: substrate ribose modifications at G+1, but not nucleotide -1/+73 base pairing, affect the transition state for cleavage chemistry (2008), J. Mol. Biol., 379, 1-8.
[Randau 2008] Randau, L.; Schroeder, I.; Soell, D. Life without RNase P (2008), Nature, 453, 120-123.
[Li 2009] Li, D.; Willkomm, D.K.; Hartmann, R.K. Minor changes largely restore catalytic activity of archaeal RNase P RNA from Methanothermobacter thermoautotrophicus (2009), Nucleic Acids Res., 37, 231-242.
[Fujimoto 2008] Fujimoto, A.; Suwa, S.; Nagai, Y.; Kikuchi, Y.; Tanaka, T. Subsites for substrate recognition by bacterial ribonuclease P (2008), Nucleic Acids Symp. Ser., 52, 207-208.
[Hsieh 2009a] Hsieh, J.; Walker, S.C.; Fierke, C.A.; Engelke, D.R. Pre-tRNA turnover catalyzed by the yeast nuclear RNase P holoenzyme is limited by product release (2009), RNA, 15, 224-234.
[Honda 2010] Honda, T.; Hara, T.; Nan, J.; Zhang, X.; Kimura, M. Archaeal homologs of human RNase P protein pairs Pop5 with Rpp30 and Rpp21 with Rpp29 work on distinct functional domains of the RNA subunit (2010), Biosci. Biotechnol. Biochem., 74, 266-273.
[Kosaka 2010] Kosaka, S.; Hada, K.; Nakashima, T.; Kimura, M. Structural changes in ribonuclease P RNA in the hyperthermophilic archaeon Pyrococcus horikoshii OT3 induced on interaction with proteins (2010), Biosci. Biotechnol. Biochem., 74, 394-396.
[Xu 2009] Xu, Y.; Amero, C.D.; Pulukkunat, D.K.; Gopalan, V.; Foster, M.P. Solution structure of an archaeal RNase P binary protein complex: formation of the 30-kDa complex between Pyrococcus furiosus RPP21 and RPP29 is accompanied by coupled protein folding and highlights critical features for protein-protein and protein-RNA in (2009), J. Mol. Biol., 393, 1043-1055.
[Koutmou 2010a] Koutmou, K.S.; Zahler, N.H.; Kurz, J.C.; Campbell, F.E.; Harris, M.E.; Fierke, C.A. Protein-precursor tRNA contact leads to sequence-specific recognition of 5 leaders by bacterial ribonuclease P (2010), J. Mol. Biol., 396, 195-208.
[Lundblad 2010] Lundblad, E.W.; Altman, S. Inhibition of gene expression by RNase P (2010), New Biotechnol., 27, 212-221.
[Cuzic-Feltens 2009] Cuzic-Feltens, S.; Weber, M.H.; Hartmann, R.K. Investigation of catalysis by bacterial RNase P via LNA and other modifications at the scissile phosphodiester (2009), Nucleic Acids Res., 37, 7638-7653.
[Mohanty 2010] Mohanty, B.K.; Kushner, S.R. Processing of the Escherichia coli leuX tRNA transcript, encoding tRNA(Leu5), requires either the 3-->5 exoribonuclease polynucleotide phosphorylase or RNase P to remove the Rho-independent transcription terminator (2010), Nucleic Acids Res., 38, 597-607.
[Hsieh 2009b] Hsieh, J.; Fierke, C.A. Conformational change in the Bacillus subtilis RNase P holoenzyme-pre-tRNA complex enhances substrate affinity and limits cleavage rate (2009), RNA, 15, 1565-1577.
[Hara 2011] Hara, T.; Terada, A.; Yamaguchi, H.; Nakashima, T.; Kakuta, Y.; Kimura, M. The contribution of peripheral stem-loops to the catalytic activity of archaeal RNase P RNA from Pyrococcus horikoshii OT3 (2011), Biosci. Biotechnol. Biochem., 75, 816-819.
[Hsieh 2010] Hsieh, J.; Koutmou, K.S.; Rueda, D.; Koutmos, M.; Walter, N.G.; Fierke, C.A. A divalent cation stabilizes the active conformation of the B. subtilis RNase P x pre-tRNA complex: a role for an inner-sphere metal ion in RNase P (2010), J. Mol. Biol., 400, 38-51.
[Lai 2011] Lai, L.B.; Bernal-Bayard, P.; Mohannath, G.; Lai, S.M.; Gopalan, V.; Vioque, A. A functional RNase P protein subunit of bacterial origin in some eukaryotes (2011), Mol. Genet. Genomics, 286, 359-369.
[Marvin 2011a] Marvin, M.C.; Walker, S.C.; Fierke, C.A.; Engelke, D.R. Binding and cleavage of unstructured RNA by nuclear RNase P (2011), RNA, 17, 1429-1440.
[Cho 2010] Cho, I.M.; Lai, L.B.; Susanti, D.; Mukhopadhyay, B.; Gopalan, V. Ribosomal protein L7Ae is a subunit of archaeal RNase P (2010), Proc. Natl. Acad. Sci. USA, 107, 14573-14578.
[Lai 2010b] Lai, L.B.; Chan, P.P.; Cozen, A.E.; Bernick, D.L.; Brown, J.W.; Gopalan, V.; Lowe, T.M. Discovery of a minimal form of RNase P in Pyrobaculum (2010), Proc. Natl. Acad. Sci. USA, 107, 22493-2298.
[Goessringer 2012] Goessringer, M.; Helmecke, D.; Hartmann, R.K. Characterization of RNase P RNA activity (2012), Methods Mol. Biol., 848, 61-72.
[Chen 2010] Chen, W.Y.; Pulukkunat, D.K.; Cho, I.M.; Tsai, H.Y.; Gopalan, V. Dissecting functional cooperation among protein subunits in archaeal RNase P, a catalytic ribonucleoprotein complex (2010), Nucleic Acids Res., 38, 8316-8327.
[Reiter 2012] Reiter, N.J.; Osterman, A.K.; Mondragon, A. The bacterial ribonuclease P holoenzyme requires specific, conserved residues for efficient catalysis and substrate positioning (2012), Nucleic Acids Res., 40, 10384-10393.
[Lai 2014] Lai, S.M.; Lai, L.B.; Foster, M.P.; Gopalan, V. The L7Ae protein binds to two kink-turns in the Pyrococcus furiosus RNase P RNA (2014), Nucleic Acids Res., 42, 13328-13338.
[Kouzuma 2003] Kouzuma, Y.; Mizoguchi, M.; Takagi, H.; Fukuhara, H.; Tsukamoto, M.; Numata, T.; Kimura, M. Reconstitution of archaeal ribonuclease P from RNA and four protein components (2003), Biochem. Biophys. Res. Commun., 306, 666-673 .
[Gao 2017] Gao, X.; Oshima, K.; Ueda, T.; Nakashima, T.; Kimura, M. A three-dimensional model of RNase P in the hyperthermophilic archaeon Pyrococcus horikoshii OT3 (2017), Biochem. Biophys. Res. Commun., 493, 1063-1068 .
[Paul 2001b] Paul, R.; Lazarevand, D.; Altman, S. Characterization of RNase P from Thermotoga maritima (2001), Nucleic Acids Res., 29, 880-885 .
[Singh 2016] Singh, A.; Ramteke, A.K.; Afroz, T.; Batra, J.K. Insight into the role of histidine in RNR motif of protein component of RNase P of M. tuberculosis in catalysis (2016), IUBMB Life, 68, 178-189 .
[Howard 2015] Howard, M.J.; Klemm, B.P.; Fierke, C.A. Mechanistic Studies Reveal Similar Catalytic Strategies for Phosphodiester Bond Hydrolysis by Protein-only and RNA-dependent Ribonuclease P (2015), J. Biol. Chem., 290, 13454-13464 .
[Walczyk 2016a] Walczyk, D.; Goessringer, M.; Rossmanith, W.; Zatsepin, T.S.; Oretskaya, T.S.; Hartmann, R.K. Analysis of the cleavage mechanism by protein-only RNase P using precursor tRNA substrates with modifications at the cleavage site (2016), J. Mol. Biol., 428, 4917-4928 .
[Goessringer 2017] Goessringer, M.; Lechner, M.; Brillante, N.; Weber, C.; Rossmanith, W.; Hartmann, R.K. Protein-only RNase P function in Escherichia coli viability, processing defects and differences between PRORP isoenzymes (2017), Nucleic Acids Res., 45, 7441-7454 .